Identification of acetylated diether lipids in halophilic Archaea
Identification of acetylated diether lipids in halophilic Archaea. Cosimo Kropp, et al. Microbiologyopen. 2022 Jun;11(3):e1299. PMC9179154, F1

Biosynthesis of ether lipids in Bacteria and Archaea. (a) Biosynthetic pathway as discovered in Bacillus subtilis. The figure is adapted from Linde et al. (). The acetyl moiety in Ac‐HepG can putatively swap between the hydroxyl groups by acyl migration. (b) Postulated biosynthetic pathway of acetylated ether lipids in Halobacteria. Ac, acetyl group; AG, archaetidylglycerol (corresponding to 2,3‐diphytanyl‐sn‐glycerol‐1‐phospho‐3'‐sn‐glycerol); AR, archaeol (corresponding to 2,3‐diphytanyl‐sn‐glycerol); AraM, G1PDH of B. subtilis; CDP, cytidine diphosphate; DGGGP, digeranylgeranylglyceryl phosphate (corresponding to phosphorylated unsaturated archaeol (unsAR)); DGGGPR, digeranylgeranylglyceryl phosphate reductase; DGGGPS, digeranylgeranylglyceryl phosphate synthase; DHAP, dihydroxyacetone phosphate; G1PDH, glycerol 1‐phosphate dehydrogenase; GGG, geranylgeranylglycerol; GGGP, geranylgeranylglyceryl phosphate; GGGPS, geranylgeranylglyceryl phosphate synthase; GGPP, geranylgeranyl pyrophosphate; HepGP, heptaprenylglyceryl phosphate; HepPP, heptaprenyl pyrophosphate; NAD, nicotinamide adenine dinucleotide; Pi, phosphate; PPi, diphosphate; PcrB, GGGPS homolog of B. subtilis; uns, unsaturated.
